Ligand: alpelisib
Type: synthetic organic, approved drug

Targets:
- phosphatidylinositol-4,5-bisphosphate 3-kinase catalytic subunit alpha [PIK3CA] (inhibitor, inhibition; pIC50 8.3; human; PMID 23726034)
- phosphatidylinositol-4,5-bisphosphate 3-kinase catalytic subunit beta [PIK3CB] (inhibitor, inhibition; pIC50 5.9; human; PMID 23726034)
- phosphatidylinositol-4,5-bisphosphate 3-kinase catalytic subunit delta [PIK3CD] (inhibitor, inhibition; pIC50 6.5; human; PMID 23726034)
- phosphatidylinositol-4,5-bisphosphate 3-kinase catalytic subunit gamma [PIK3CG] (inhibitor, inhibition; pIC50 6.6; human; PMID 23726034)